Relations of Homo sapiens 5-guanidino-2-oxopentanoic acid zwitterion in HumanCyc, through Pathway Commons
These relations were computed from reaction records, so a cited paper may support only one of the underlying steps.

5-guanidino-2-oxopentanoic acid zwitterion is produced from L-argininium(1+).